# Rasa3
Organism: Mus musculus
Protein name: Ras GTPase-activating protein 3

Ligands in cell-cell communication lists:
Tnf (Tumor necrosis factor): listed by NicheNet v1; predicted